Relations between molecules in a Homo sapiens pathway from PathBank.
Pathway Commons derived these pairs by rule from the database's reactions. Any PMIDs belong to those reactions, and may not test the pair.

Each of water, carbon dioxide is consumed under control of CA1 [PMID 7574487, 11101628, 11172051, 11676494, 14600151].
water is used to produce hydron; hydrogencarbonate [PMID 7011879, 7574487, 7672338, 10677517, 10938543, 11101628 and 10 more].
carbon dioxide is used to produce hydron; hydrogencarbonate [PMID 120192, 234739, 1311094, 1554744, 2111324, 2169869 and 48 more].
CA1 controls production of hydron; hydrogencarbonate [PMID 7574487, 11101628, 11172051, 11676494, 14600151].
water reacts with carbon dioxide [PMID 7011879, 7574487, 7672338, 10677517, 10938543, 11101628 and 10 more].
dihydrogen reacts with rabeprazole.
CLCNKA controls transport of the chemical chloride [PMID 1315307, 1321750, 1379744, 1664410, 1849271, 2155780 and 47 more].
CLIC2 controls transport of the chemical chloride.
Found in complexes with one another: ATP4A, ATP4B [PMID 14681455, 17255364, 19064992].

Genes (5): ATP4A, ATP4B, CA1, CLCNKA, CLIC2
Small molecules (7): carbon dioxide; chloride; dihydrogen; hydrogencarbonate; hydron; rabeprazole; water

Pathway: Rabeprazole Action Pathway